Paraquat (part 1 of 8)
Rattus norvegicus, Comparative Toxicogenomics Database, MeSH D010269

Paraquat results in increased expression of mRNA:
- Aars1, Aatf, Abcb4, Abcc3, Abce1, Abhd2, Abo, Ackr3, Acot1, Acot2, Acsl4, Acta1, Actc1, Actg2, Actn1, Adam28, Adamts6, Adap1, Adcyap1r1, Adgrg2, Adm, Adm2, Adora1, Adora2b, Adprs, Aen, Aimp1, Aimp2, Ak6, Akr1b15, Aldh1a2, Aldh1l2, Aldh3a1, Alg12, Alox12e, Aloxe3, Angptl4, Ankrd13d, Ankrd39, Ankrd9, Anxa1, Anxa2, Anxa3, Anxa5, Anxa7, Anxa8, Aoc1, Apex1, Aqp3, Areg, Armc6, Arrdc4, Artn, Arv1, Asns, Atad3a, Atf3, Atf4, Atf5, Atg9b, Atp10a, Atp8b1, Avpi1, B4galt5, Bach1, Bag2, Basp1, Bbc3, Bcar3, Bcat1, Bcl3, Bhlhe40, Birc3, Bmal1, Bop1, Bpifa1, Bpifa5, Bpifb1, Bri3bp, Brms1, Bspry, Btrc, Bysl, Bzw2, Clmb, C1h11orf24, C1qbp, C1ql3, C1s, Ca12, Cars1, Casp4, Casq2, Cav3, Ccdc121, Ccdc86, Ccl11, Ccl12, Ccl20, Ccl24, Ccl7, Ccl9, Ccnh, Ccnl1, Ccr3, Cct4, Cct6a, Cd14, Cd207, Cdcp1, Cdh1, Cdkn1a, Cdsn, Cdv3, Cfi, Cgref1, Chac1, Chchd4, Chchd6, Chi3l1, Chmp4c, Chst9, Ckap4, Ckmt1, Cldn4, Cldn7, Clec12b, Clec4a, Clec4a2, Clec4b2, Clec5a, Clmp, Cnn1, Col5a3, Coq8b, Cpa4, Cpxm1, Creb3l1, Csrp1, Csrp3, Ctps1, Ctsk, Ctsl, Cxcl1, Cxcl16, Cxcl2, Cyp4f39, Cyp7b1, Dcstamp, Ddias (PMID 32680482)
- Ddx10, Ddx21, Ddx27, Ddx31, Ddx39a, Dennd6b, Denr, Des, Dhrs9, Dhx37, Dkc1, Dmbt1, Dnajc2, Dnlz, Dnph1, Dohh, Dot1l, Dph1, Dph5, Drap1, Dtx4, Dus4l, Dusp10, Dusp16, Dusp5, Dusp9, Dynlt1, Ebna1bp2, Eda2r, Edn3, Eea1, Eef1akmt4, Eef1b2, Eef1e1, Efhd2, Eif1a, Eif2b3, Eif2s1, Eif2s2, Eif3a, Eif3b, Eif3d, Eif4a1, Eif4ebp1, Eif5, Eif5a, Eif5-ps1, Eif6, Emc6, Emilin1, Enc1, Eno1, Enpp3, Epha2, Ephb2, Eprs1, Epx, Ereg, Esm1, Esrra, Etf1, Ezr, F2rl1, F3, F5, Fabp4, Fam110c, Fam110d, Fam169a, Fam174c, Fam177a1, Fam184a, Fam25a, Sack1g, Sack1h, Farsb, Fastkd2, Fat1, Fbl, Fblim1, Fbxo17, Fdx1, Fdx2, Fgf10, Fhad1, Fhl2, Fjx1, Flnc, Flrt2, Fosl1, Fosl2, Foxs1, Frmd8, Frzb, Fsip1, Fst, Ftl1, Ftsj3, C1h19orf48, G6pd, Gadd45b, Gal, Gapdh, Gar1, Gars1, Gdf15, Gem, Gfer, Gfpt2, Ggt1, Ghitm, Gipc2, Gja1, Gja5, Gjb3, Gjb4, Gjb5, Gk5, Glipr2, Glis3, Glod5, Glra1, Glrx3, Gnl3, Gnrh1, Gp2, Gpat3, Gpatch4, Gpnmb, Gpr176, Gprc5a, Gpsm1, Gspt1, Gss, Gstm3, Gstp1, Gtf2f2, Gtpbp4, Gtse1, Guca2a, H2aj, Hacd1, Has1, Hbb-b1, Hbegf, Heatr1, Hgh1, Hilpda, Hk3, Hmga1 (PMID 32680482)
- Hmgcs1, Hnrnpab, Hnrnpdl, Homer2, Hpdl, Hs3st6, Hspb7, Htatip2, Iars1, Ibsp, Idi1, Ier3, Iffo2, Ifi27l2a, Ifitm1, Ifitm3, Ifrd1, Ifrd2, Igf2bp2, Iho1, Il13ra2, Il1r2, Il1rn, Il23a, Il24, Il6st, Impdh2, Inhba, Inmt, Insig1, Ipo4, Ipo5, Ipo7, Irf6, Isg20, Isyna1, Itgax, Itgb6, Itgb8, Itln1, Itpkc, Jaml, Katna1, Klhl41, Kng1, Krt18, Krt19, Krt8, Krt80, Lad1, Lama5, Lamc2, Lars1, Ldha, Ldlr, Lgals3, Lgi2, Lif, Lilrb3, Lilrb4, Lmna, Lmo1, Lox, Loxl4, Lrfn4, Lrp8, Lrrc1, Lrrc2, Lrrc25, Lrrc32, Lrrc59, Lrrfip1, Lsr, Ltv1, Lvrn, Lyar, Lypd8, Maff, Mafk, Mak16, Mal, Malt1, Map3k7, Map3k9, Mapk13, Mapkapk3, Marchf3, Mars1, Marveld3, Matk, Mboat1, Mbp, Mdm2, Mdn1, Me1, Mecr, Medag, Mettl1, Mettl22, Mettl2a, Mgp, Micall2, Mix23, Mllt11, Mmp12, Mmp7, Mnda, Mphosph10, Pals2, Mpzl3, Mrm3, Mrpl12, Mrps18b, Mrps34, Mrps6, Mrto4, Ms4a6a, Msc, Msmo1, Msr1, Mt1a, Mthfd2, Muc5b, Mybbp1a, Mybl1, Mybpc3, Mybph, Myl4, Myo19, Naa25, Nars1, Nucleolin, Ncs1, Ndufa10l1, Ndufaf2, Ndufaf4, Rmp64, Nfil3, Nfkb2, Nfkbie, Nhp2, Nhsl3, Nifk, Ninj1, Nip7, Nipsnap3b, Nkain1, Nle1, Nmd3, Nme1 (PMID 32680482)
- Nme2, Nmur2, Nob1, Noc2l, Noc3l, Noc4l, Noct, Nol12, Nolc1, Nop14, Nop2, Nop56, Nop58, Nopchap1, Noxa1, Npas2, Npm1, Npm3, Npr3, Nr2c2ap, Nr4a3, Nrbf2l1, Nrg1, Nrip3, Nsfl1c, Nsun2, Nudt9, Nufip1, Nup43, Nupr1, Odc1, Or5a3, Lto1, Oscar, Osmr, Osr1, Ovca2, P2rx5, P2ry2, Pa2g4, Pabpc4, Pabpc4-ps1, Padi4, Pak1ip1, Parm1, Pbdc1, Pcp4, Pdgfra, Pdk4, Pdlim1, Pes1, Pfpl, Pgam5, Pgbd1, Pgd, Pgk1, Phgdh, Phlda1, Phlda2, Phlda3, Pi15, Pi4k2b, Pir, Pkib, Pkm, Pkp3, Pla2g2a, Pla2g4b, Pla2g4c, Pla2g7, Plaa, Plat, Plaur, Plcxd2, Plekha4, Plin2, Pln, Plod2, Plp2, Plpp1, Pno1, Polr1b, Polr1e, Polr1g, Polr3e, Polr3g, Ppan, Ppial4d, Ppm1j, Ppp1r13l, Ppp1r14b, Ppp1r15a, Pprc1, Prdx1, Prmt1, Prmt3, Prmt7, Prps1, Prrg4, Prrx1, Prss30, Psmd11, Psmd12, Psmd7, Psmd8, Psph, Ptgis, Ptprn, Ptprr, Ptrh1, Ptx3, Pum3, Pus1, Pvr, Pwp1, Pwp2, Pycr1, Qtrt1, Qtrt2, Rab33a, Rab7b, Rabggtb, Rad23b, Ran, Ranbp1, Rangrf, Rarres2, Rars1, Rasl11b, Rbm19, Rbm3, Rbm34, Rcan1, Rcl1, Rcn2, Reg3b, Reg3g, Relb, Retnlg, Retreg1, Rhbdf2, Rhod, Rhou, Rhoxf5, Riok3, Ripk3, Rn18s, Rnase2, Rnd1, Rnd3 (PMID 32680482)
- Rnf151, Rnf19b, Ror1, Rpf2, Rpl17, Rpl8, Rplp1, Rps10l1, Rps17, Rps2, Rps20, Rps27l, Rps6, Rrp12, Rrp9, Rrs1, Rsad1, Rsl24d1, Rspo3, Rtn4rl2, Ruvbl2, S100a10, S100a11, S100a6, Saal1, Sars1, Sat1, Sbno2, Sbsn, Scgb3a1, Sdad1, Sdcbp2, Sectm1b, Sele, Selp, Sema4g, Sema7a, Serpina3n, Serpinb6a, Serpine1, Set, Sfn, Sgk2, Sgms2, Sh3rf2, Shisa4, Shmt2, Shq1, Slamf8, Slc11a1, Slc16a1, Slc16a3, Slc16a5, Slc19a2, Slc1a4, Slc22a1, Slc22a3, Slc25a24, Slc25a32, Slc26a4, Slc26a9, Slc28a2, Slc30a3, Slc37a2, Slc38a4, Slc39a14, Slc3a2, Slc41a2, Slc43a3, Slc4a11, Slc7a1, Slc7a11, Slc7a5, Smg9, Smoc2, Smpd3, Smyd2, Smyd5, Snrpa, Snrpa1, Snrpd1, Soat2, Socs3, Sowahb, Sowahc, Sphk1, Spon2, Spp1, Spred3, Sptbn4, Sqstm1, Srfbp1, Srm, Srxn1, Stbd1, Steap1, Stk38l, Stmn4, Stra6l, Stra8, Syt1, Tac4, Taf1d, Taf4b, Taf9, Taldo1, Tap2, Tars1, Tbrg4, Tcp11l2, Tfpi2, Tgfb2, Tgif1, Thbs1, Thg1l, Thoc6, Thop1, Thrsp, Timm10, Timm23, Timm8a1, Timm9, Tiparp, Tjp2, Tlr1, Tm4sf1, Tm4sf19, Tma16, Tmc5, Tmed5, Tmem120a, Tmem171, Tmem185b, Tmem43, Tmem45a2, Tmem63c, Tmprss4, Tnc, Tnfaip6, Tnfrsf11a, Tnfrsf12a, Tnfrsf22, Tnfrsf9, Tnfsf9, Tnip3, Tnnt2, Tomm70, Tp53inp1, Tpi1, Tpm1 (PMID 32680482)
- Traf3, Traf4, Trib1, Trib3, Trim16, Trim47, Trim54, Trim7, Trmt6, Tsc22d2, Tsfm, Tshz2, Tsr1, Ttc9, Tuba1c, Tuba8, Tubb3, Tubb6, Tuft1, Polr1f, Txnrd1, U2af1, Uba5, Uchl1, Uck2, Ugdh, Unc13d, Upk1b, Upp1, Usp14, Utp14a, Utp15, Utp18, Utp20, Utp4, Vars1, Vcam1, Vcan, Vmp1, Vom2r4, Vwa1, Vxn, Bud23, Wdr12, Wdr3, Wdr4, Wdr43, Wdr46, Wdr77, Wfdc18, Wfdc21, Wnt2, Wsb1, Yae1, Yars1, Yars2, Zdhhc18, Zfand2a, Zfp334, Zfp593, Znhit6, Znrd2, Zwint (PMID 32680482)
- Adcy6, Asic3, Atp1a2, Bst1, Cacna1c, Cacnb3, Cd80, Chrna7, Cma1, Cpt1a, Ctrb1, Cyp11a1, Cyp4a3, Drd2, Eno2, F2, Faah, Fgf2, Gabra4, Gak, Gap43, Gast, Gfra2, Grin2a, Grin2c, Grm6, Hsd11b1, Igfbp5, Il7, Inpp4b, Jund, Kcna4, Kcne1, Mapk9, Nptxr, Nr2f1, Nrxn3, Or7d11b-ps1, P2ry1, Pak1, Pde4c, Plau, Plcb3, Plcg1, Prkar1a, Prkcd, Psmb3, Psmc4, Ptgdr, Rgs4, Rin1, Rxra, Rxrb, Scn4a, Slc15a2, Slc22a6, Slc2a1, Slc2a3, Slc4a2, Slc6a12, Slc7a3, Tgfb3, Tnfrsf8, Tpsb2, Vamp2, Vegfa (PMID 18198484)
- Adcy5, Adora2a, Arf5, Asic1, Cfl1, Chrnb1, Chrne, Cmklr1, Csf1r, Fut2, Gfra1, Gnai3, Gper1, Gpr6, Kcnj5, Limk1, Nr2f6, Nrxn2, Scn2b, Sirpa, Slc6a9, Tgfbr2 (PMID 17077588)
- Bad, Ccng1, Comt, Gadd45a, Gstp1, Hmox2, Hsp90b1, Hspa5, Hspa9, Hspe1, Mapk6, Mgst1, Pcna, Pdia4, Por, Ssrp1 (PMID 17935786)
- Arg1, Cygb, Ddah1, Ddah2, Dynll1, Gch1, Gucy1a1, Nos1ap, Nos2, Nos3, Nosip, Nostrin, Rasd1 (PMID 20388547)
- Clk3, Cyp2f4, Gsta2, Hmox1, Hnrnpk, Igf2r, Nfkbia, Nqo1, Pdgfb, Txn1 (PMID 16328009)
- Atp1b1, Got1, Gstm2, Mt1a, Pck1 (PMID 16555045)
- Bak1, Bax, Casp12, Ddit3, Tp53 (PMID 22678742)
- Arg2, Atp1a1, Tfrc, Timp3 (PMID 16854511)
- Cyp2e1, Gsta4, Mt2, Slc6a3 (PMID 20553223)
- Casp1, Nlrp3, Pycard (PMID 25338942)
- Ccl2, Col1a1, Col3a1 (PMID 21921364)
- Cd86, Gfap, Itgam (PMID 24521700)
- Cdkn2a, Gpx1, Rb1 (PMID 29859004)
- Gclm, Il4, Mrc1 (PMID 28467894)
- Igf1, Il6, Pdgfa (PMID 20498031)
- Cat, Sod2 (PMID 10959798)
- Cyp1a2, Gsta3 (PMID 20888808)
- Fos, Jun (PMID 17048122)
- Hmgb1, Il10 (PMID 19497220)
- Il1b, Tnf (PMID 15135310)
- Lpin2, Taf2 (PMID 12242611)
- Myc, Tgfb1 (PMID 16182431)
- Procr, Thbd (PMID 20095324)
- Smad3, Smad7 (PMID 33000210)
- Snai1, Vim (PMID 28624451)
- Abcb1b (PMID 11557130)
- Ache (PMID 28916328)
- Acta2 (PMID 30403199)
- Ager (PMID 30726711)
- Bcl2 (PMID 30112919)
- Casp3 (PMID 30088170)
- Cav1 (PMID 26813466)
- Ccn2 (PMID 23433149)
- Cyp3a2 (PMID 24799198)
- Edn1 (PMID 17235729)
- Fn1 (PMID 23803522)
- Gclc (PMID 26598004)
- Gsr (PMID 15754033)
- Hdac6 (PMID 33015978)
- Hif1a (PMID 26781174)
- Hsd3b1 (PMID 31128353)
- Il18 (PMID 30025709)
- Keap1 (PMID 39179512)
- Mir136 (PMID 35236239)
- Mmp14 (PMID 22804981)
- Mmp2 (PMID 21040696)
- Mmp9 (PMID 18630695)
- Mtor (PMID 28936961)
- Nfe2l2 (PMID 20095329)
- Nos1 (PMID 34218561)
- Nox1 (PMID 23827392)
- Pgf (PMID 17997886)
- Prdx6 (PMID 12851211)
- Ptgs2 (PMID 24523768)
- S100a4 (PMID 30317802)
- Snca (PMID 34655599)
- Sod1 (PMID 12826488)
- Srd5a1 (PMID 31610511)
- Timp1 (PMID 19272247)
- Tlr4 (PMID 27883937)
- UGT1A6 (PMID 19023562)
- Ugt1a7c (PMID 22846377)

Paraquat results in decreased expression of mRNA:
- Abca17, Abca3, Abca5, Abcb9, Abcd2, Abcg1, Abl1, Ablim2, Acacb, Acad10, Acot11, Acoxl, Acp3, Acsbg1, Acsf2, Acss1, Adam1a, Adam33, Adamts17, Adamtsl3, Adamtsl5, Adap2, Adarb1, Coq8a, Adcy1, Adcy3, Adcy9, Adh7, Adhfe1, Adprhl1, Adra2b, Aga, Ak3, Akr1c19, Aldh1a3, Aldh4a1, Aldh5a1, Aldh6a1, Aldoc, Alox5, Alpl, Amotl2, Amtn, Angptl2, Ank2, Ankdd1a, Antxr1, Aoc3, Aox1, Apc2, Apln, Aqp4, Aqp5, Arhgef19, Arhgef26, Armh4, Asah2, Asic1, Aspa, Astn1, Atp10b, Atp11a, Atp13a4, Atp1b4, Atp8a1, Atxn1, Atxn7l2, Avpr1a, Axin2, Azgp1, Azin2, B4galnt1, Baalc, Baat, Bahcc1, Bche, Bcl7a, Bcl9, Bcl9l, Bcorl1, Bdh2, Bdnf, Bhlha15, Blk, Bmf, Bmp1, Bmp15, Bmp3, Bnipl, Bphl, Brms1l, Btbd2, Btla, C10h16orf89, C1qtnf5, C2, C5, C7h12orf56, Cacna2d2, Cacnb4, Cadm1, Camsap3, Cap2, Ca11, Caskin1, Casq1, Catsperg, Ccdc136, Ccdc141, Ccdc154, Ccdc159, Ccdc3, Ccdc92b, Ccl21, Ccl6, Cct6b, Cd109, Cd164l2, Cd19, Cd200r1l, Cd300c2, Cd34, Cd7, Cd74, Cd99l4, Cdh4, Cdhr2, Cdkl5, Cdkn1c, Cdkn2b, Cdo1, Cebpa, Celsr1, Celsr2, Ces1d, Cftr, Chadl, Chdh, Chodl, Chst1, Chst13, Chsy3, Ciart, Ciita, Cilp, Clca5, Cldn11, Clec2l, Clec4g, Clic3 (PMID 32680482)
- Clic5, Clmn, Cln6, Clstn1, Clybl, Cndp1, Cnga3, Cnr1, Cntfr, Cntn1, Cntn2, Col15a1, Col17a1, Col4a3, Col4a4, Col4a6, Col6a4, Col8a2, Col9a2, Corin, Cox8b, Cped1, Cpm, Cpn1, Cpne7, Cpvl, Cpz, Cracr2a, Creb3l2, Crlf1, Csad, Cspg4b, Ctf1, Cthrc1, Cul9, Cxcl12, Cxcl17, Cybrd1, Cym, Cyp1a1, Cyp27a1, Cyp2a3, Cyp2b1, Cyp2b2, Cyp2c23, Cyp2d1, Cyp2e1, Cyp2f4, Cyp2j3, Cyp39a1, Cys1, Cysltr2, Cytl1, Daam2, Dag1, Dbp, Ddah2, Ddc, Ddx60, Defb4, Degs1l2, Dhtkd1, Dhx58, Dlk1, Dmpk, Dmtn, Dnm3, Dok6, Dpep1, Dpysl2, Dqx1, Dram1, Drp2, Dyrk1b, E2f1, Rnase3, Echdc2, Ecm2, Efcab8, Efcc1, Egfl6, Egflam, Ehhadh, Emp2, Enho, Enox1, Enpep, Entpd3, Entrep1, Epb41l3, Epb41l4b, Epb41l5, Epha7, Ephb6, Epm2a, Erbb4, Erp29, Esr1, Esyt3, Etl4, Etv1, Exph5, Fads1, Fahd2a, Faim2, Fam124a, Fam13a, Fam151a, Fam163a, Fam167a, Gask1a, Mims2, Fam222a, Fam234b, Fam3b, Tent5b, Fasn, Fbln5, Fbp1, Fbxl20, Fbxo10, Fbxo39, Fbxo40, Fcgr3a, Fcgrt, Ffar2, Fgfr2, Fgfr4, Fhit, Flrt3, Fmo2, Fmo3, Fmod, Fn3k, Fndc1, Fndc7, Foxp2, Fras1, Frem2, Frmpd3, Frrs1l, Fxyd1, Fxyd3, Fzd8, G0s2, Gabra1, Gal3st1, Galnt18, Gamt, Garin4 (PMID 32680482)
- Garnl3, Gas6, Gbp4, Gckr, Gde1, Gdpd1, Gdpd3, Gfra2, Gfra3, Gjb1, Gli2, Gls2, Gmnc, Gna14, Gnao1, Golm1, Gpc2, Gpc4, Gpd1, Gpd1l, Gpr155, Gpr157, Gpr158, Gpt, Gramd2a, Grb7, Grem2, Grhpr, Grin2d, Gstm7, Gstt3, Gulp1, Gxylt2, Gzmb, H1f10, H2bc12, Hadh, Hbe1, Hdac11, Hdc, Hgfac, Hhip, Hhipl1, Hid1, Hlf, Hmcn1, Hnf1b, Hoga1, Hoxa1, Hr, Hsd11b2, Hspa12a, Hspg2, Htr2c, Hykk, Iapp, Ica1l, Igfbpl1, Igll1, Igsf10, Ikzf2, Ikzf4, Il17rb, Il34, Impg1, Inha, Insm2, Iqcn, Irf7, Irx5, Isg15, Islr, Itga11, Itga8, Itga9, Itih4, Itih5, Itpka, Ivd, Kcnc3, Kcnd3, Kcne2, Kcnh2, Kcnip3, Kcnj12, Kcnj15, Kcnj3, Kcnj4, Kcnj5, Kcnk3, Kcnmb2, Kctd8, Kif18b, Kif4a, Kifc2, Klf15, Klhdc7a, Klhl38, Klre1, Krt76, Lamc3, Lamp3, Large1, Ldhd, Lgals9, Lgi3, Limch1, Lmo3, Lpar3, Lpar5, Lpcat1, Irag2, Lrp2, Lrp3, Lrp5, Lrrn3, Ly49si1, Ly6c, Ly6e, Ly6g6e, Ly6l, Lyc2, Lyz2, Macrod1, Mafa, Magi1, Mamdc2, Man2b2, Mansc1, Maob, Map2k6, Map3k21, Matn4, Mccc2, Mcemp1, Mcpt8l2, Mdk, Mecom, Mef2b, Megf6, Met, Mex3b, Mfap3l, Mfap4, Mfsd2a, Mgat4a, Mindy2, Misp3, Mlc1, Mme (PMID 32680482)
- Mmp13, Mmp9, Mogat2, Mrc2, Mrgprb3, Mrgprx3, Mst1, Mtarc1, Muc1, Mx1, Mx2, Mybpc2, Mycl, Mycn, Myo3b, Myoz1, Mzb1, Naaladl2, Napsa, Nat8f3, Nat8f5, Nav2, Nckap5, Ncor2, Ndrg2, Ndst1, Nell1, Nes, Neto2, Neurl1b, Nexmif, Ngb, Ngef, Nid2, Nkx2-1, Nme3, Nmrk1, Nnat, Notch3, Npnt, Npw, Nr2f1, Nrbp2, Nrep, Nrp2, Nsg2, Nsun7, Ntrk2, Nudt14, Nwd2, Nxpe4, Nynrin, Oas1a, Oas1b, Oas2, Oas3, Oasl, Obsl1, Ogn, Olfm1, Olfm4, Olfml3, Ooep, Osbpl6, Ostn, Pabpc4l, Palld, Pamr1, Pank1, Papss2, Paqr4, Paqr5, Paqr6, Pcdh12, Pcdh9, Pcolce2, Pcp4l1, Pde1a, Pde5a, Pdgfd, Pdlim3, Pdzd2, Pdzk1ip1, Per2, Per3, Percc1, Perp, Pfkfb1, Pfkm, Phex, Phyh, Phyhipl, Pigr, Pik3c2g, Pik3r1, Pla2g15, Plaat3, Pla2g2d, Plac9, Plcb1, Plch1, Plch2, Plekha6, Plekhd1, Plekhh2, Plet1, Plxdc1, Plxna2, Pnma1, Pnma8b, Pnmt, Podxl2, Polm, Pomgnt2, Pon3, Pou2f3, Ppm1l, Ppp1r14c, Ppp1r1b, Prdm9, Prima1, Prkcg, Prodh2, Prom2, Prr5l, Prrg3, Prss29-ps1, Ptch1, Ptprd, Ptprf, Ptprh, Ptprs, Pxylp1, Pygm, Pygo1, Rab3a, Rab3b, Rab6b, Ranbp3l, Rapgefl1, Rasd1, Rbbp8nl, Rbpjl, Rcan2, Reps2, Retnla, Retsat, Rftn2, Rgma, Rgmb (PMID 32680482)
- Rgn, Rgs6, Rhbdl1, Rida, Rilp, Rmdn2, Rmi2, Rnf112, Rnf145, Robo2, Rorc, Ros1, Rpl27l2, Rprml, Rspo1, RT1-Ba, RT1-Bb, RT1-CE16, RT1-Db1, RT1-Db2, RT1-DOa, RT1-T24-1, RT1-T24-3, Rtkn2, Rtl1, Rtn2, Rtn4rl1, Rtp4, Rxrg, Ryr3, S100a1, Samd12, Sat2, Scarf2, Scd2, Scn5a, Scn7a, Scnn1b, Scnn1g, Scube1, Scube2, Sdc1, Sdc3, Sec14l2, Sec22c, Sema3a, Sema3e, Sema4a, Sema4f, Sema6d, Serpinb10, Serpinb6b, Serpinb7, Sfrp5, Sfta2, Sftpa1, Sftpb, Sftpc, Sfxn2, Sgca, Sgpp2, Sh2d7, Sh3glb2, Shh, Shisa2, Shisa9, Siae, Siglec1, Siglecg, Sirpb3, Skida1, Slc13a2, Slc13a4, Slc15a2, Slc16a12, Slc16a14, Slc16a2, Slc22a23, Slc24a3, Slc24a4, Slc25a23, Slc25a29, Slc2a10, Slc2a12, Slc2a13, Slc2a4, Slc34a2, Slc38a5, Slc44a3, Slc45a3, Slc4a5, Slc5a1, Slc6a20a, Slc7a10, Slc7a4, Slco1a5, Slco4c1, Slitrk6, Smim1, Snhg11, Sntb1, Snx19, Sorcs2, Sord, Sort1, Sox7, Sphkap, Spic, Spock2, Spock3, Srd5a1, Srgap3, Srpx2, Ssc4d, Ssc5d, Sspn, Ssx1, Stac2, Stk39, Stmn2, Sult1a1, Suox, Susd2, Susd4, Sybu, Syndig1, Syngr1, Syt15, Syt7, Sytl5, Tbc1d16, Tbxa2r, Tcea3, Tcf19, Tcp11x2, Tectb, Tef, Tekt3, Tekt5, Tesc, Tet1, Them5, Thnsl2, Thsd4, Timeless, Timp3, Tle2, Tlr9, Tm7sf2, Tmem116 (PMID 32680482)
- Tmem132c, Tmem164, Tmem255a, Tmem37, Tmem50b, Tmem54, Tmem59l, Tmem74, Tmod4, Tmprss2, Tmt1a, Tnfrsf8, Tnfsf13b, Tns1, Tonsl, Tppp, Tpsb2, Tril, Trim62, Trpm6, Trpv4, Tsc22d3, Tshr, Tspan11, Tst, Txndc16, Uba7, Ulk1, Unc5d, Usp18, Usp2, Vdr, Veph1, Vnn1, Vpreb3, Vsnl1, Wbp11-ps3, Mettl27, Whrn, Wif1, Wnt2b, Wnt3a, Xkrx, Ypel1, Ypel3, Zbtb20, Zfp467, Zfp483, Zfp703, Zfp773-ps1, Zfp791, Zftraf1, Zkscan1, Zscan2 (PMID 32680482)
- Acsl1, Acvr1, Acvr2a, Aldh2, Amph, Atp2b2, Avpr2, Bmp4, Cd38, Cd44, Cdc20, Cox4i1, Cxcl3, Cxcr4, Ets1, Gabrb1, Gad2, Gpx3, Grik3, Htr1b, Htr5b, Kcna1, Mmp11, Nmbr, Nr3c2, Plp1, Prl4a1, Ptgfr, Ptma, Set, Si, Slc17a1, Slc6a17, Sqle, Thra, Timp1, Tnf, Tp53, Ube2b (PMID 18198484)
- Adra1a, Adra1d, Atp1a2, Avpr1b, Calcr, Cckbr, Cox5b, Cox7a2, Cyp4a3, Gcgr, Ghsr, Gnrhr, Hmgcl, Htr2a, Il13, Il15, Il2, Inhba, Lpl, Plcg1, Plcg2, Ptger3, Rin1, Slco1a4 (PMID 17077588)
- mt-Atp8, mt-Cytb, mt-Nd2, Neil1, Neil2, Neil3, Ogg1 (PMID 27993944)
- Amh, Cyp11a1, Cyp17a1, Dhh, Hsd11b1, Hsd17b3 (PMID 31128353)
- Cat, Gsr, Hsd17b1, Hsd3b1, Sod2, Star (PMID 39179512)
- Ccnd2, Ccnd3, Gpx1, Gstm2, Jun, Nme1 (PMID 17935786)
- Arg1, Il4, Mrc1, Nefm, Th (PMID 24521700)
- Birc5, Ccnd1, Ctnnb1, Dvl2, Fzd1 (PMID 26887261)
- Gabrd, Grin1, Nefh, Nefl (PMID 19146868)
- Cyp2c6, Dhcr7, Dynll1 (PMID 16328009)
- Drd2, Lrrk2, Slc6a3 (PMID 34655599)
- Ace, Ace2 (PMID 20465954)
- Cd86, Slc17a7 (PMID 28467894)
- Cdh1, Nfe2l2 (PMID 28624451)
- Gad1, Penk (PMID 17493592)
- Lhcgr, Scarb1 (PMID 31610511)
- Pparg, Pten (PMID 30797787)
- Bcl2 (PMID 22678742)
- Chat (PMID 28916328)
- Hmox1 (PMID 35236239)
- Klf2 (PMID 26813466)
- Slc18a2 (PMID 20553223)
- Tap2 (PMID 16854511)
- Trpc3 (PMID 23602965)

Paraquat affects the expression of mRNA:
- Abcb1a, Abcc4, Abcc9, Acvr2a, Adora2a, Atp1a2, Atp1b1, Atp2a2, Bcl2l1, Ccnd1, Cdc25a, Cdo1, Crispld2, Cspg4, Ednra, Fkbp5, Gclc, Hmox1, Id1, Itga7, Kcnj15, Kcnmb4, Nampt, Nfkbia, Nqo1, Pcyox1, Pdgfra, Por, Prdx6, Rt1-ec2, S100b, Scnn1a, Slc28a2, Slc35a3, Slc35b2, Slc3a2, Slc7a1, Smad6, Sqle, Stx6, Syn3, Tgfb2, Tgfbr2, Timp2, Ttpa, Txnrd1 (PMID 16854511)
- Acsl1, Acvr1, Aldh1a2, Arf1, Asic1, Atxn1, Acot7, Bax, Ca3, Cftr, Cox4i1, Csf1r, Drd2, Drd4, Fyn, Gnao1, Gnas, Gpc1, Gpx3, Grin2b, Grm2, Gsk3a, Hspb1, Kcnb2, Kcnj5, Mas1, Mrgprf, Nf1, Ngfr, Pfkfb4, Pgap2, Prkar1a, Prl4a1, Ptma, Rab11a, Rab2a, Scn4a, Set, Slc22a6, Slco1a8, Sst, Tgfa (PMID 15206577)
- Acadl, Chrna5, Chrna6, Chrng, Lep, P2rx7, Plcg2, Ptger2, Slc30a1, Uox (PMID 18198484)
- Adgrl1, Pltp, Sptan1 (PMID 15493455)
- Il1b, Nos2 (PMID 12935482)
- Mmp2, Tgfb1 (PMID 19272247)
- Sftpa1, Sftpb (PMID 25215149)
- Sox9, Srd5a1 (PMID 31128353)
- Mak (PMID 16328009)
- Nefh (PMID 22954530)

Paraquat results in increased expression of protein:
- Anxa1, Anxa2, Ca2, mt-Co2, Cox4i1, Cox5a, Cox5b, Cox6c, Gfap, Glul, Gstt2, Lgals3, S100a1, S100b, Slc16a1, Slc38a3, Sod2, Tollip, Txnl1, Vim (PMID 24521700)
- Atf6, Ddit3, Hspa5, Xbp1 (PMID 22245251)
- Casp1, Il18, Nlrp3, Pycard (PMID 25338942)
- Ckm, Icam1, Ldha, Vcam1 (PMID 35707280)
- Ngfr, Ptger1, Ptger3, Ptgs2 (PMID 32738378)
- Casp3, Casp9, Ccnd1 (PMID 32680482)
- Ctnnb1, CXCL8, Vegfa (PMID 30726711)
- Cxcl2, Ifng, Tnf (PMID 12504350)
- Cyp1a2, Cyp2e1, Gsta4 (PMID 20888808)
- Ikbkb, Nfkbia, Rel (PMID 26860689)
- Acta2, Fn1 (PMID 25873302)
- Bak1, Casp12 (PMID 22678742)
- Dhh, Hsd3b1 (PMID 31128353)
- Gpt, Keap1 (PMID 32064027)
- Il1b, Rela (PMID 24812154)
- Jun, Tp53 (PMID 17561093)
- Rho, Rock1 (PMID 30088170)
- Sftpa1, Sftpd (PMID 17616020)
- Slc2a4, Slc5a1 (PMID 27324791)
- Aif1 (PMID 32060784)
- App (PMID 31715309)
- Bace1 (PMID 36394833)
- Bax (PMID 12714668)
- Casp8 (PMID 35236239)
- Cat (PMID 26598004)
- Cav1 (PMID 26813466)
- Ccn2 (PMID 23433149)
- Col1a1 (PMID 26221080)
- Col3a1 (PMID 25233898)
- Crebbp (PMID 20478973)
- Diablo (PMID 17936647)
- Edn1 (PMID 17235729)
- Fgf2 (PMID 33015978)
- Got1 (PMID 32734364)
- Hif1a (PMID 26781174)
- Hmox1 (PMID 15527874)
- Hspd1 (PMID 11746186)
- Il6 (PMID 21040696)
- Kcnn4 (PMID 30036685)
- Mmp2 (PMID 21468558)
- Mmp9 (PMID 18630695)
- Mpo (PMID 25943564)
- Mt1a (PMID 16555045)
- Mt2 (PMID 25724285)
- Mtor (PMID 28936961)
- Nfe2l2 (PMID 25169090)
- Nos1 (PMID 34218561)
- Nos2 (PMID 20004239)
- Nos3 (PMID 20388547)
- Nox1 (PMID 23827392)
- Nqo1 (PMID 16328009)
- Pgf (PMID 17997886)
- Slc6a3 (PMID 20553223)
- Snai1 (PMID 28624451)
- Tgfb1 (PMID 15820443)
- Tgfbr1 (PMID 30403199)
- Tlr4 (PMID 27883937)

Paraquat results in decreased expression of protein:
- Eno2, Gabbr1, Gad2, Gria2, Grk2, Mapt, Nefh, Nefl, Nefm, Slc32a1, Stx1a, Stx1b, Syn1, Syn2, Syp, Syt1, Vapa, Vapb (PMID 24521700)
- Cyp11a1, Cyp17a1, Hsd11b1, Hsd17b3, Srd5a1 (PMID 31128353)
- Bdnf, Ntrk2, Plat, Ptger2 (PMID 32738378)
- Dlg4, Grin1, Spn (PMID 31715309)
- Bcl2l1, Nqo1 (PMID 35707280)
- Casp3, Casp9 (PMID 32060784)
- Cdh1, Tjp1 (PMID 25873302)
- Egfr, Met (PMID 17298174)
- Fshb, Lhb (PMID 39179512)
- Gclm, Ogg1 (PMID 27993944)
- Hdac4, Hdac7 (PMID 21777615)
- Hmox1, Mki67 (PMID 35236239)
- Idh2, Sirt3 (PMID 32064027)
- Klf2, Klf4 (PMID 26813466)
- Lhcgr, Scarb1 (PMID 31610511)
- Pparg, Pten (PMID 30797787)
- Alb (PMID 17481832)
- Bcl2 (PMID 12714668)
- Cat (PMID 32020686)
- Cnr2 (PMID 24963491)
- Nfe2l2 (PMID 28624451)
- Sftpa1 (PMID 16824340)
- Sftpd (PMID 17616020)
- Slc18a2 (PMID 20553223)
- Sod1 (PMID 15527874)
- Th (PMID 16190885)
- Trpc3 (PMID 23602965)

Paraquat results in increased activity of protein:
- Cyp1a2, Cyp2e1, Gsta4 (PMID 20888808)
- G6pd, Nqo1, Xdh (PMID 10699569)
- Alas1, Hmox1 (PMID 12180188)
- Casp12, Casp9 (PMID 24912633)
- Jun, Rela (PMID 28474156)
- Casp3 (PMID 16310883)
- Casp7 (PMID 17324951)
- Casp8 (PMID 17561093)
- Cat (PMID 19486935)
- Fyn (PMID 17298174)
- Gpt (PMID 34048864)
- Mpo (PMID 15820443)
- Sod1 (PMID 15177642)
- Sod2 (PMID 17015168)
- Th (PMID 24743698)

Paraquat results in increased phosphorylation of protein:
- Mapk1, Mapk3, Mapk8, Mapk9 (PMID 16687388)
- Eif2ak3, Eif2s1, Ern1 (PMID 22245251)
- Acaca, Mtor (PMID 27324791)
- Jun, Mapk14 (PMID 17324951)
- Cbl (PMID 17298174)
- Irs1 (PMID 36394833)
- Mapt (PMID 31715309)
- Nfe2l2 (PMID 30112919)
- Nfkbia (PMID 32680482)
- Ppp1r12a (PMID 30088170)
- Rela (PMID 32020686)
- Smad2 (PMID 25873302)
- Tp53 (PMID 20478973)

Paraquat results in decreased activity of protein:
- Ache, Gls (PMID 28916328)
- Aco1, Aco2 (PMID 11520895)
- Alad, Cat (PMID 12180188)
- Cyp1a1, Got1 (PMID 17481832)
- G6pd, Glul (PMID 34048864)
- Ace (PMID 16182431)
- Casp1 (PMID 17561093)
- Chat (PMID 24521700)
- Esr1 (PMID 31715309)
- Gsr (PMID 10699569)
- Sod1 (PMID 32734364)

Paraquat affects the expression of protein:
- Gpx1, Hmox1, Nfe2l2, Sod1 (PMID 31715309)
- Dhh, Sox9 (PMID 31128353)
- Ace (PMID 10666014)
- Gsr (PMID 28467894)
- Tgfb1 (PMID 19272247)
- Tnf (PMID 25215149)

Paraquat affects the localization of protein:
- Diablo, Htra2 (PMID 22245251)
- Gapdh, Siah1 (PMID 20478973)
- Htr2a (PMID 25947082)
- Nfe2l2 (PMID 22678742)
- Rela (PMID 32060784)

Paraquat results in decreased expression of:
- MIR125B, Mir126b, Mir141, Mir21, Mir338, MIR449B, MIR506 (PMID 33015978)

Paraquat results in decreased phosphorylation of protein:
- Mapk1, Mapk3 (PMID 33592258)
- Akt1 (PMID 36394833)
- Gsk3b (PMID 34048864)

Paraquat results in increased secretion of protein:
- Ccn2, Smad7 (PMID 33000210)
- Il1b, Tnf (PMID 24963491)

Paraquat results in increased expression of:
- Mir206, Mir221, Mir222 (PMID 33015978)
- Hmox1 (PMID 20600150)

Paraquat results in increased cleavage of protein:
- Casp1 (PMID 32064027)
- Casp3 (PMID 22245251)
- Parp1 (PMID 25947082)

Paraquat results in decreased secretion of protein modified form:
- Ager (PMID 30726711)

Paraquat results in increased expression of protein alternative form:
- App (PMID 31715309)

Paraquat results in increased degradation of protein:
- Casp12 (PMID 22245251)

Paraquat results in increased expression of protein modified form:
- Casp3 (PMID 30967525)

Paraquat results in increased localization of protein:
- Rela (PMID 35707280)

Paraquat affects the phosphorylation of protein:
- Ulk1 (PMID 27324791)

Interactions in context:
- PRKAA1 protein affects the reaction [Paraquat results in increased phosphorylation of ACACA protein] (PMID 27324791)
- Curcumin inhibits the reaction [Paraquat affects the expression of ACE protein] (PMID 10666014)
- Unithiol inhibits the reaction [Paraquat results in decreased expression of ACE mRNA] (PMID 20465954)
- Unithiol inhibits the reaction [Paraquat results in decreased expression of ACE2 mRNA] (PMID 20465954)
- ACO2 protein affects the reaction [Paraquat results in increased abundance of Hydrogen Peroxide] (PMID 21517855)
- ACO2 protein affects the reaction [Paraquat results in increased abundance of Iron] (PMID 21517855)
- ACO2 protein affects the susceptibility to Paraquat (PMID 21517855)
- 2-chloro-5-nitrobenzanilide inhibits the reaction [Rosiglitazone inhibits the reaction [Paraquat results in increased expression of ACTA2 mRNA]] (PMID 30797787)
- 2-chloro-5-nitrobenzanilide inhibits the reaction [Rosiglitazone inhibits the reaction [Paraquat results in increased expression of ACTA2 protein]] (PMID 30797787)
- Anthocyanins inhibits the reaction [Paraquat results in increased expression of ACTA2 mRNA] (PMID 30403199)
- Anthocyanins inhibits the reaction [Paraquat results in increased expression of ACTA2 protein] (PMID 30403199)
- HIF1A protein affects the reaction [Paraquat results in increased expression of ACTA2 protein] (PMID 26781174)
- Rosiglitazone inhibits the reaction [Paraquat results in increased expression of ACTA2 mRNA] (PMID 30797787)
- Rosiglitazone inhibits the reaction [Paraquat results in increased expression of ACTA2 protein] (PMID 30797787)
- TRAM 34 inhibits the reaction [Paraquat results in increased expression of ACTA2 protein] (PMID 30036685)
- Febuxostat inhibits the reaction [Paraquat results in decreased secretion of AGER protein modified form] (PMID 30726711)
- Febuxostat inhibits the reaction [Paraquat results in increased expression of AGER mRNA] (PMID 30726711)
- Paraquat promotes the reaction [Zinc results in increased expression of AIF1 protein] (PMID 32060784)
- Zinc promotes the reaction [Paraquat results in increased expression of AIF1 protein] (PMID 32060784)
- alpha-Tocopherol inhibits the reaction [Paraquat results in increased activity of ALAS1 protein] (PMID 12180188)
- [BDNF protein co-treated with MF63 compound co-treated with Estradiol] inhibits the reaction [Paraquat results in increased expression of APP protein alternative form] (PMID 32738378)
- [BDNF protein co-treated with MF63 compound] promotes the reaction [Estradiol inhibits the reaction [Paraquat results in increased expression of APP protein alternative form]] (PMID 32738378)
- BDNF protein inhibits the reaction [Paraquat results in increased expression of APP protein alternative form] (PMID 32738378)
- Estradiol inhibits the reaction [Paraquat results in increased expression of APP protein] (PMID 31715309)
- Estradiol inhibits the reaction [Paraquat results in increased expression of APP protein alternative form] (PMID 31715309, 32738378)
- MF63 compound inhibits the reaction [Paraquat results in increased expression of APP protein alternative form] (PMID 32738378)
- Minocycline inhibits the reaction [Paraquat results in increased expression of ATF6 protein] (PMID 22245251)
- ATG5 protein affects the susceptibility to Paraquat (PMID 27324791)
- NFE2L2 mutant form inhibits the reaction [Paraquat results in increased expression of BAK1 mRNA] (PMID 22678742)
- Paraquat promotes the reaction [BAX protein binds to BAK1 protein] (PMID 25947082)
- Anthocyanins inhibits the reaction [Paraquat results in increased expression of BAX mRNA] (PMID 30403199)
- Anthocyanins inhibits the reaction [Paraquat results in increased expression of BAX protein] (PMID 30403199)
- Docosahexaenoic Acids inhibits the reaction [Paraquat results in increased expression of BAX protein] (PMID 12714668)
- fasudil inhibits the reaction [Paraquat results in increased expression of BAX mRNA] (PMID 30088170)
- ginkgolide C inhibits the reaction [Paraquat results in increased expression of BAX protein] (PMID 35707280)
- HDAC6 protein inhibits the reaction [Thalidomide inhibits the reaction [Paraquat results in increased expression of BAX protein]] (PMID 33015978)
- MIR136 promotes the reaction [Paraquat results in increased expression of BAX protein] (PMID 35236239)
- MIR141 promotes the reaction [Thalidomide inhibits the reaction [Paraquat results in increased expression of BAX protein]] (PMID 33015978)
